Organism: Rhodospirillum rubrum (strain ATCC 11170 / ATH 1.1.1 / DSM 467 / LMG 4362 / NCIMB 8255 / S1)

Sub-pathway: O-acetyl-L-homoserine from L-homoserine
Step 1 of 1: Homoserine O-acetyltransferase, gene metXA (Rru_A3266), UniProt Q2RP84, EC 2.3.1.31
  L-homoserine + acetyl-CoA = O-acetyl-L-homoserine + CoA [RHEA:13701]
  Location: Cytoplasm
  Evidence for the pathway: by sequence model

Pathway: L-methionine biosynthesis via de novo pathway (amino-acid biosynthesis) in Rhodospirillum rubrum (strain ATCC 11170 / ATH 1.1.1 / DSM 467 / LMG 4362 / NCIMB 8255 / S1).
